Organism: Saccharomyces cerevisiae (strain ATCC 204508 / S288c) (Baker's yeast)

Sub-pathway: S-methyl-5-thio-alpha-D-ribose 1-phosphate from S-methyl-5'-thioadenosine (phosphorylase route)
Step 1 of 1: S-methyl-5'-thioadenosine phosphorylase, gene MEU1 (YLR017W), UniProt Q07938, EC 2.4.2.28
  S-methyl-5'-thioadenosine + phosphate => 5-(methylsulfanyl)-alpha-D-ribose 1-phosphate + adenine [RHEA:11852] PMID:14506228
  Location: Cytoplasm. Nucleus
  Evidence for the pathway: by sequence model

Sub-pathway: L-methionine from S-methyl-5-thio-alpha-D-ribose 1-phosphate
Step 1 of 6: Methylthioribose-1-phosphate isomerase, gene MRI1 (YPR118W), UniProt Q06489, EC 5.3.1.23
  5-(methylsulfanyl)-alpha-D-ribose 1-phosphate = 5-(methylsulfanyl)-D-ribulose 1-phosphate [RHEA:19989]
  Location: Cytoplasm. Nucleus
  Evidence for the pathway: by sequence model
Step 2 of 6: Methylthioribulose-1-phosphate dehydratase, gene MDE1 (YJR024C), UniProt P47095, EC 4.2.1.109
  5-(methylsulfanyl)-D-ribulose 1-phosphate = 5-methylsulfanyl-2,3-dioxopentyl phosphate + H2O [RHEA:15549]
  Cofactors: Zn(2+)
  Location: Cytoplasm
  Evidence for the pathway: by sequence model
Step 3 of 6: Enolase-phosphatase E1, gene UTR4 (YEL038W), UniProt P32626, EC 3.1.3.77
  5-methylsulfanyl-2,3-dioxopentyl phosphate + H2O = 1,2-dihydroxy-5-(methylsulfanyl)pent-1-en-3-one + phosphate [RHEA:21700]
  Cofactors: Mg(2+)
  Location: Cytoplasm. Nucleus
  Evidence for the pathway: by sequence model
Step 4 of 6: Enolase-phosphatase E1, gene UTR4 (YEL038W), UniProt P32626, EC 3.1.3.77
  5-methylsulfanyl-2,3-dioxopentyl phosphate + H2O = 1,2-dihydroxy-5-(methylsulfanyl)pent-1-en-3-one + phosphate [RHEA:21700]
  Cofactors: Mg(2+)
  Location: Cytoplasm. Nucleus
  Function: Bifunctional enzyme that catalyzes the enolization of 2,3-diketo-5-methylthiopentyl-1-phosphate (DK-MTP-1-P) into the intermediate 2-hydroxy-3-keto-5-methylthiopentenyl-1-phosphate (HK-MTPenyl-1-P), which is then dephosphorylated to form the acireductone 1,2-dihydroxy-3-keto-5-methylthiopentene (DHK-MTPene).
  Evidence for the pathway: by sequence model
Step 5 of 6: Acireductone dioxygenase, gene ADI1 (YMR009W), UniProt Q03677, EC 1.13.11.54, 1.13.11.53
  1,2-dihydroxy-5-(methylsulfanyl)pent-1-en-3-one + O2 = 4-methylsulfanyl-2-oxobutanoate + formate + 2 H(+) [RHEA:24504] PMID:15938715
  1,2-dihydroxy-5-(methylsulfanyl)pent-1-en-3-one + O2 = 3-(methylsulfanyl)propanoate + CO + formate + 2 H(+) [RHEA:14161]
  Cofactors: Fe(2+), Ni(2+)
  Location: Cytoplasm. Nucleus
  Evidence for the pathway: experimental (PMID:15938715, PMID:18625006)
Step 6 of 6: Aromatic/aminoadipate aminotransferase 1, gene ARO8 (YGL202W), UniProt P53090, EC 2.6.1.39, 2.6.1.57
  an aromatic L-alpha-amino acid + 2-oxoglutarate = an aromatic oxo-acid + L-glutamate [RHEA:17533] PMID:9491082
  an aromatic L-alpha-amino acid + 4-methylsulfanyl-2-oxobutanoate = an aromatic oxo-acid + L-methionine [RHEA:47800] PMID:9491082
  L-2-aminoadipate + 2-oxoglutarate = 2-oxoadipate + L-glutamate [RHEA:12601] PMID:9491082
  Cofactors: pyridoxal 5'-phosphate
  Location: Cytoplasm
  Evidence for the pathway: experimental (PMID:9491082)
Step 6 of 6: Aromatic amino acid aminotransferase 2, gene ARO9 (YHR137W), UniProt P38840, EC 2.6.1.57, 2.6.1.7
  an aromatic L-alpha-amino acid + 2-oxoglutarate = an aromatic oxo-acid + L-glutamate [RHEA:17533] PMID:6763508, PMID:9491082
  an aromatic L-alpha-amino acid + 4-methylsulfanyl-2-oxobutanoate = an aromatic oxo-acid + L-methionine [RHEA:47800] PMID:6763508, PMID:9491082
  L-kynurenine + 2-oxoglutarate = kynurenate + L-glutamate + H2O [RHEA:65560] PMID:9491083
  Cofactors: pyridoxal 5'-phosphate
  Location: Cytoplasm
  Function: General aromatic amino acid transaminase involved in several otherwise unrelated metabolic pathways. Mainly involved in tryptophan degradation. Active with phenylalanine, tyrosine and tryptophan as amino donors and with phenylpyruvate, hydroxyphenylpyruvate and pyruvate as amino acceptors. Does not accept glutamate or 2-oxoglutarate as substrates. Also active with methionine, leucine, glutamine and kynurenine. Catalyzes the formation of methionine from 2-keto-4-methylthiobutyrate (KMTB) in the methionine salvage pathway primarily using aromatic amino acids (tyrosine, phenylalanine and tryptophan) as the amino donors. Catalyzes the irreversible transamination of the L-tryptophan metabolite L-kynurenine to form kynurenic acid (KA) with pyruvate as amino acceptor.
  Evidence for the pathway: experimental (PMID:6763508)
Step 6 of 6: Branched-chain-amino-acid aminotransferase, mitochondrial, gene BAT1 (YHR208W), UniProt P38891, EC 2.6.1.42
  4-methyl-2-oxopentanoate + L-glutamate => L-leucine + 2-oxoglutarate [RHEA:18321] PMID:8798704
  (S)-3-methyl-2-oxopentanoate + L-glutamate => L-isoleucine + 2-oxoglutarate [RHEA:24801] PMID:8798704
  3-methyl-2-oxobutanoate + L-glutamate => L-valine + 2-oxoglutarate [RHEA:24813] PMID:8798704
  4-methylsulfanyl-2-oxobutanoate + an L-alpha-amino acid => a 2-oxocarboxylate + L-methionine [RHEA:31763] PMID:18625006
  Cofactors: pyridoxal 5'-phosphate
  Location: Mitochondrion matrix
  Function: Mitochondrial isozyme of branched-chain-amino-acid aminotransferase, involved in the biosynthesis of the branched chain amino acids (BCAAs) leucine, isoleucine, and valine (PubMed:21267457, PubMed:8702755, PubMed:8798704). Catalyzes the formation of methionine from 2-keto-4-methylthiobutyrate (KMTB) in the methionine salvage pathway primarily using BCAAs (leucine, isoleucine, and valine) as the amino donors (PubMed:18625006). Appears to be involved in the regulation of the cell cycle, although this may be indirect via metabolic changes (PubMed:29850466, PubMed:37497662). Connects BCAAs and TCA-cycle metabolism governing TCA-cycle flux to activate TORC1 signaling (PubMed:26659116, PubMed:37497662). High copy suppressor of a temperature-sensitive mutation in the ABC transporter, ATM1 (PubMed:8798704).
  Evidence for the pathway: curator inference (PMID:18625006)
Step 6 of 6: Branched-chain-amino-acid aminotransferase, cytosolic, gene BAT2 (YJR148W), UniProt P47176, EC 2.6.1.42
  L-leucine + 2-oxoglutarate => 4-methyl-2-oxopentanoate + L-glutamate [RHEA:18321] PMID:8798704
  L-isoleucine + 2-oxoglutarate => (S)-3-methyl-2-oxopentanoate + L-glutamate [RHEA:24801] PMID:8798704
  L-valine + 2-oxoglutarate => 3-methyl-2-oxobutanoate + L-glutamate [RHEA:24813] PMID:8798704
  4-methylsulfanyl-2-oxobutanoate + an L-alpha-amino acid => a 2-oxocarboxylate + L-methionine [RHEA:31763] PMID:18625006
  Cofactors: pyridoxal 5'-phosphate
  Location: Cytoplasm
  Function: Cytoplasmic isozyme of branched-chain-amino-acid aminotransferase, which catalyzes the first reaction in the catabolism of the essential branched chain amino acids (BCAAs) leucine, isoleucine, and valine (PubMed:21267457, PubMed:8702755, PubMed:8798704). Catalyzes the formation of methionine from 2-keto-4-methylthiobutyrate (KMTB) in the methionine salvage pathway primarily using BCAAs (leucine, isoleucine, and valine) as well as lysine and proline as the amino donors (PubMed:18625006). Involved in cell cycle regulation (Probable).
  Evidence for the pathway: curator inference (PMID:18625006)

Pathway: L-methionine biosynthesis via salvage pathway (amino-acid biosynthesis) in Saccharomyces cerevisiae (strain ATCC 204508 / S288c) (Baker's yeast).
